Variant: KCNA2 mutation
KEGG variant 3737v1, Homo sapiens
Type: Loss of function
Gene: KCNA2  potassium voltage-gated channel subfamily A member 2

## Variations
* mutations; OmimVar: 176262

## Networks
* IgSF CAM signaling (nt06546)

## Diseases
* Early infantile epileptic encephalopathy (H00606)

## References
* Syrbe S et al. De novo loss- or gain-of-function mutations in KCNA2 cause epileptic encephalopathy. Nat Genet 47:393-399 (2015) doi:10.1038/ng.3239
